Class: G protein-coupled receptor

Members:
- ETA receptor: EDNRA (endothelin receptor type A)
- ETB receptor: EDNRB (endothelin receptor type B)

Target family: Endothelin receptors